Gene cluster studied by experiment.
Organism: Thermoanaerobacterium thermosulfurigenes
Genome: M57692.1, 1434-12828 
Loci: amyBEDCA
Evidence: Northern Blot
PMID: 8576036

Genes in order:

AAB00840.1, 138-1109 (+)
amyB, 1434-7019 (+): CAZyme, CBM34 + GH13_39 + CBM20
amyE, 7404-8744 (+): transporter, TC 3.A.1.1.45
amyD, 8819-9697 (+): transporter, TC 3.A.1.1.45
amyC, 9697-10521 (+): transporter, TC 3.A.1.1.45
amyA, 10696-12828 (+): CAZyme, GH13_2 + CBM20

Name of this entry: starch degradation locus of Thermoanaerobacterium thermosulfurigenes (PUL0593).